SRP14: innate immunity interactions
Curated in InnateDB. Organism: Homo sapiens.

- BMI1 interacts with SRP14 (physical association). coimmunoprecipitation, epithelial cell, prostate gland, PMID 24457600; affinity chromatography technology, PMID 24457600